Text mining of the figure suggests these Homo sapiens genes: MTOR, NLRP3, MYD88, TNF, CX3CL1, CCL5

Caption: Inflammatory activation of astrocytes and microglia by α-Syn and phenotypic switching between astrocytes and microglia. α-Syn induces the expression of CX3CL1, CCL5, IL-6 and TNF-α in astrocytes through the p38 MAPK and NF-κB signaling pathways. α-Syn aggregates also activate astrocytes and trigger neuroinflammation through the JNK and NF-κB signaling pathways. This leads astrocytes to express COX-2, iNOS, TNF-α and IL-1β. In microglia, α-Syn activates the MyD88-NF-κB signaling pathway, leading microglia to generate proinflammatory factors, including IL-6, IL-1β and TNF-α. α-Syn can prime and activate the microglial NLRP3 inflammasome, leading to the generation of IL-18 and IL-1β by microglia. Exosomal α-Syn suppresses autophagy in microglia through activation of the AKT/mTOR signaling pathway, which leads to accelerated extracellular α-Syn secretion and increased intracellular α-Syn accumulation. These inflammatory responses induced by α-Syn are conducive to DA neuronal death. α-Syn PFFs activate microglia into the M1 phenotype, which in turn induces astrocytes to develop into a neurotoxic A1 phenotype. The inflammatory responses in astrocytes are also capable of converting microglia into an M1-like phenotype. α-Syn, α-synuclein; PFFs, preformed fibrils; CX3CL1, C-X3-C motif chemokine ligand 1; CCL5, chemokine (C-C motif) ligand 5; COX-2, cyclooxygenase-2; iNOS, inducible nitric oxide synthase; NLRP3, nucleotide-binding oligomerization domain leucine-rich repeat and pyrin domain-containing 3; MyD88, myeloid differentiation factor 88; DA, dopaminergic
Paper: Relationship among α‑synuclein, aging and inflammation in Parkinson's disease (Review). Nianping Zhang, et al. Exp Ther Med. 2024 Jan;27(1). PMC10728906, F4
Pathway figure: Inflammatory activation of astrocytes and microglia by Alpha-Syn and phenotypic switching between astrocytes and microglia
